# C3b-C6a:N3a+*+*-*+O6a+O6a:C8y-C8y
KEGG reaction class RC00959 (atom-type changes at the reaction centre, the different atoms and the matched atoms)

Substrate-product pairs:
- Benzoate / Benzonitrile
- Ricinine / 3-Carboxy-4-methoxy-N-methyl-2-pyridone
- 3,5-Dibromo-4-hydroxybenzoate / Bromoxynil
- 7-Cyano-7-carbaguanine / 7-Carboxy-7-carbaguanine

Reactions:
- Ricinine + 2 H2O <=> 3-Carboxy-4-methoxy-N-methyl-2-pyridone + Ammonia (R03593)
- Bromoxynil + 2 H2O <=> 3,5-Dibromo-4-hydroxybenzoate + Ammonia (R04349)
- Benzonitrile + 2 H2O <=> Benzoate + Ammonia (R05591)
- 2 ATP + Ammonia + 7-Carboxy-7-carbaguanine <=> 2 AMP + 2 Diphosphate + 7-Cyano-7-carbaguanine (R09978)

Pathways:
- Fluorobenzoate degradation (rn00364)
- Aminobenzoate degradation (rn00627)
- Folate biosynthesis (rn00790)
- Metabolic pathways (rn01100)
- Microbial metabolism in diverse environments (rn01120)

Orthologs:
- nitrilase [EC:3.5.5.1] (K01501)
- 7-cyano-7-deazaguanine synthase [EC:6.3.4.20] (K06920)
- bromoxynil nitrilase [EC:3.5.5.6] (K20806)
